1,6-didemethyltoxoflavin (cpd31670) in ModelSEED biochemistry

formula C5H2N5O2, charge -1, mass 165.111; SMILES O=c1[n-]c2nncnc2c(=O)[nH]1; InChIKey IDJLTUNWTSUIHO-UHFFFAOYSA-M

Synonyms: 5H,6H,7H,8H-pyrimido[5,4-e][1,2,4]triazine-5,7-dione; 8H-pyrimido[5,4-e][1,2,4]triazine-5,7-dione; pyrimido[5,4-e][1,2,4]triazine-5,7(6H,8H)-dione

MetaCyc CPD-21063; ChEBI 141050

Consumed in:
- S-Adenosyl-L-methionine + 1,6-didemethyltoxoflavin <=> S-Adenosyl-homocysteine + H+ + 1-demethyltoxoflavin (rxn40951, EC 2.1.1.349)
- 1,6-didemethyltoxoflavin => Glycine + 4--1-D-Ribitylamino-5-aminouracil (rxn42634)
- S-Adenosyl-L-methionine + 1,6-didemethyltoxoflavin <=> S-Adenosyl-homocysteine + 6-demethyltoxoflavin (rxn47266, EC 2.1.1.M46)